WHI3 (SGD:S000005141)
Organism: Saccharomyces cerevisiae S288C
Type: Gene Ontology causal activity model

Annotated activities:
- WHI3 has mRNA binding; input CLN3 [PMID 11691832]
- WHI3 acts in mRNA destabilization (input CLN3) [PMID 24386402]
- WHI3 acts in regulation of mRNA catabolic process [PMID 24386330]
- WHI3 acts in traversing start control point of mitotic cell cycle [PMID 11691832]
- WHI3 acts in pseudohyphal growth [PMID 9055077]
- WHI3 acts in regulation of cell size [PMID 12089449]
- WHI3 acts in invasive growth in response to glucose limitation [PMID 14685274]
Other statements:
- WHI3 (located in P-body) [PMID 24386402]
- WHI3 (located in cytoplasm) [PMID 11691832]
- WHI3 (located in cytoplasmic stress granule) [PMID 24386330]
- WHI3 (located in cytoplasmic stress granule) [PMID 26777405]